A compound

[Properties]
Formula: C31H48N7O18P3S
Exact mass: 931.1989
Mol weight: 931.74

[Reactions]
[(1R)-2,2,3-Trimethyl-5-oxocyclopent-3-enyl]acetate + ATP + CoA <=> AMP + Diphosphate + this compound (R10003, EC 6.2.1.38)
this compound + Oxygen + NADPH + H+ <=> [(2R)-3,3,4-Trimethyl-6-oxo-3,6-dihydro-1H-pyran-2-yl]acetyl-CoA + NADP+ + H2O (R10044, EC 1.14.13.160)

[Pathways]
Pinene, camphor and geraniol degradation (map00907)
Microbial metabolism in diverse environments (map01120)

This compound is [(1R)-2,2,3-Trimethyl-5-oxocyclopent-3-enyl]acetyl-CoA.
KEGG compound C07160
Also called: 2-Oxo-Delta3-4,5,5-trimethylcyclopentenylacetyl-CoA; 2-Oxo-Delta3-4,5,5-trimethylcyclopentenylacetyl coenzyme A

[Cross-references]
PubChem: 9369
ChEBI: 27866
J-GLOBAL: J2.764.951C
